Reaction: H2O + Lys-Ile-Val-Lys-Cys-Phe-Lys-Cys-Gly-Lys <-> Lys-Ile-Val-Lys-Cys-Phe + Lys-Cys-Gly-Lys (SABIO-RK)

Human immunodeficiency virus: HIV-1 retropepsin (EC 3.4.23.16).
  - H2O + Lys-Ile-Val-Lys-Cys-Phe-Lys-Cys-Gly-Lys => Lys-Ile-Val-Lys-Cys-Phe + Lys-Cys-Gly-Lys; rate law Michaelis-Menten; recombinant; pH 5.6, 37 °C; concentration(Lys-Ile-Val-Lys-Cys-Phe-Lys-Cys-Gly-Lys) 2e-05 to 0.002 M, kcat 0.005 s^-1, Km(Lys-Ile-Val-Lys-Cys-Phe-Lys-Cys-Gly-Lys) 0.00086 M, kcat/Km(Lys-Ile-Val-Lys-Cys-Phe-Lys-Cys-Gly-Lys) 6 M^-1 s^-1